MNXR184206: reaction in the MetaNetX namespace

Reaction: H(+) (MNXM1) + NADPH (MNXM738702) + 6-dehydro-SCB2 (MNXM818450) = NADP(+) (MNXM5) + SCB2 (MNXM818448)
Mass and charge balanced.
Compounds:
- H(+) (MNXM1; mnx:PROTON), H, charge 1, SMILES [H+]
- NADPH (MNXM738702; chebi:57783), C21H26N7O17P3, charge -4, SMILES NC(=O)C1=CN([C@@H]2O[C@H](COP(=O)([O-])OP(=O)([O-])OC[C@H]3O[C@@H](N4C=NC5=C4N=CN=C5N)[C@H](OP(=O)([O-])[O-])[C@@H]3O)[C@@H](O)[C@H]2O)C=CC1
- 6-dehydro-SCB2 (MNXM818450; chebi:156004), C13H22O4, charge 0, SMILES CCCCCCCC(=O)[C@@H]1C(=O)OC[C@H]1CO
- NADP(+) (MNXM5; chebi:58349), C21H25N7O17P3, charge -3, SMILES NC(=O)C1=CC=C[N+]([C@@H]2O[C@H](COP(=O)([O-])OP(=O)([O-])OC[C@H]3O[C@@H](N4C=NC5=C4N=CN=C5N)[C@H](OP(=O)([O-])[O-])[C@@H]3O)[C@@H](O)[C@H]2O)=C1
- SCB2 (MNXM818448; chebi:156001), C13H24O4, charge 0, SMILES CCCCCCC[C@@H](O)[C@@H]1C(=O)OC[C@H]1CO
EC numbers: 1.1.1.eb

The same reaction in each source database:
- MetaCyc RXN-18657: SCB2 + NADP+ <= 6-dehydro-SCB2 + NADPH + H+
- ModelSEED rxn41708: NADP + (3R,4R)-4-(hydroxymethyl)-3-[(1R)-1-hydroxyoctyl]oxolan-2-one = NADPH + H+ + (4R)-4-(hydroxymethyl)-3-octanoyloxolan-2-one
